WNT-FZ (WNTs-Frizzled activated complex)
Signalling relations curated in SPIKE. Organism: Homo sapiens.

Complex with members: Noncanonical WNTs, Frizzled, WNT
Downstream: WNT-FZ activates (+) G-proteins [Katanaev 2010, PMID 21314612]
Downstream: WNT-FZ activates (+) GNB2 by physical interaction [Jung 2009, PMID 19561403]
Interacts with: RYK [PMID 15454084]